Small cell lung cancer
Identification of functional modules that correlate with phenotypic difference: the influence of network topology. Jui-Hung Hung, et al. Genome Biol. 2010;11(2):R23-R23. PMC2872883, F3

TIF scores for genes in the KEGG small cell lung cancer pathway. The identification of genes associated with primary and metastatic stages is consistent with the tissue of origin being stage heterogeneous, and not purely primary.

Possible Homo sapiens genes, matched automatically to the figure's text: TRA, PTK2, AKT3, BIRC2, PIK3CA, BIRC3, BCL2L1, IKBKB, TRAF1, TRAF3, NFKB1, TRAF6, PTGS2, NOS3, RELA, CCND1
